dTDP-α-D-forosamine biosynthesis

Organisms with evidence: Escherichia coli str. K-12 substr. MG1655, Saccharopolyspora spinosa, Haloferax volcanii, Streptomyces antibioticus, Saccharopolyspora erythraea NRRL 2338, Escherichia coli, Streptomyces sp. KCTC 0041BP, Aneurinibacillus thermoaerophilus, Streptomyces venezuelae, Actinoalloteichus caeruleus, Streptomyces argillaceus, Streptomyces ravidus, Streptomyces fradiae, Streptomyces peucetius subsp. caesius, Sulfurisphaera tokodaii, Micromonospora megalomicea, Streptomyces venezuelae ATCC 10712, Amycolatopsis orientalis
Source: MetaCyc
The source copy stores no step order; order and directions below are inferred from shared metabolites.

Identifier: PWY-6808
Synonyms: dTDP-α-D-forosamine biosynthesis; TDP-D-forosamine biosynthesis
Pathway class: dTDP-sugar Biosynthesis
Part of: superpathway of dTDP-glucose-derived antibiotic building blocks biosynthesis
Expected taxonomic range: Actinobacteria
Key reactions: dTDP-4-amino-2,3,4,6-tetradeoxy-D-glucose N,N-dimethyltransferase

Reactions in order:
1. dTTP + α-D-glucopyranose 1-phosphate + H+ => dTDP-α-D-glucose + diphosphate (EC 2.7.7.24; DTDPGLUCOSEPP-RXN)
   enzyme: dTDP-glucose pyrophosphorylase [Escherichia coli], encoded by rffH (b3789); located in cytosol
   enzyme: glucose-1-phosphate thymidylyltransferase [Saccharopolyspora spinosa], encoded by gtt (Q93EK1)
   enzyme: glucose-1-phosphate thymidylyltransferase [Haloferax volcanii], encoded by agl11 (HVO_2057)
   enzyme: glucose-1-phosphate thymidylyltransferase [Streptomyces antibioticus], encoded by oleS (Q9RR29)
   enzyme: glucose-1-phosphate thymidylyltransferase [Saccharopolyspora erythraea], encoded by rfbA (A4FPS2)
   enzyme: glucose-1-phosphate thymidylyltransferase [Escherichia coli], encoded by rmlA (Q6E7F3)
   enzyme: glucose-1-phosphate thymidylyltransferase [Streptomyces sp. KCTC 0041BP], encoded by gerD (Q331R2)
   enzyme: glucose-1-phosphate thymidylyltransferase [Aneurinibacillus thermoaerophilus], encoded by rmlA (Q6T1W3)
   enzyme: glucose-1-phosphate thymidylyltransferase [Streptomyces venezuelae], encoded by desIII (Q9ZGH2), jadQ
   enzyme: glucose-1-phosphate thymidylyltransferase [Actinoalloteichus caeruleus], encoded by novV (Q9L9E6)
   enzyme: dTDP-glucose pyrophosphorylase [Escherichia coli], encoded by rfbA (b2039); cofactors: Mg2+; inhibited by UDP-D-glucose (competitive), diphosphate, dTDP-β-L-rhamnose, dTDP-α-D-glucose; located in cytosol
   enzyme: glucose-1-phosphate thymidylyltransferase, gene not recorded
   enzyme: glucose-1-phosphate thymidylyltransferase [Streptomyces argillaceus], encoded by mtmD (Q194R4)
   enzyme: glucose-1-phosphate thymidylyltransferase [Streptomyces ravidus], encoded by ravd (D1H0J0)
   enzyme: glucose-1-phosphate thymidylyltransferase [Streptomyces fradiae], encoded by tylA1 (Q54143)
   enzyme: glucose-1-phosphate thymidylyltransferase [Streptomyces peucetius subsp. caesius], encoded by dnmL (C6K8M0)
   enzyme: glucose-1-phosphate thymidylyltransferase [Sulfolobus tokodaii], encoded by ST0452 (STK_04520); cofactors: Mg2+
   enzyme: glucose-1-phosphate thymidylyltransferase [Micromonospora megalomicea], encoded by megL
2. dTDP-α-D-glucose => H2O + dTDP-4-dehydro-6-deoxy-α-D-glucopyranose (EC 4.2.1.46; DTDPGLUCDEHYDRAT-RXN)
   enzyme: dTDP-glucose 4,6-dehydratase [Streptomyces sp. KCTC 0041BP], encoded by gerE (Q331R3); cofactors: NAD+
   enzyme: dTDP-glucose 4,6-dehydratase [Escherichia coli], encoded by rmlB (Q6E7F4)
   enzyme: dTDP-glucose 4,6-dehydratase [Aneurinibacillus thermoaerophilus], encoded by rmlB (Q6T1W2)
   enzyme: dTDP-glucose 4,6-dehydratase [Streptomyces venezuelae], encoded by desIV (Q9ZGH3), jadT (Q939Q5)
   enzyme: dTDP-glucose 4,6-dehydratase [Actinoalloteichus caeruleus], encoded by novT (Q9L9E8)
   enzyme: dTDP-glucose 4,6-dehydratase, gene not recorded
   enzyme: dTDP-glucose 4,6-dehydratase [Streptomyces fradiae], encoded by tylA2 (Q54144)
   enzyme: dTDP-glucose 4,6-dehydratase [Escherichia coli], encoded by rfbB (b2041); cofactors: NAD+; inhibited by R'C(R)SH, dTDP-6-deoxy-α-D-glucose (competitive); located in cytosol
   enzyme: dTDP-glucose 4,6-dehydratase [Streptomyces argillaceus], encoded by mtmE (Q194R3)
   enzyme: dTDP-D-glucose 4,6-dehydratase [Streptomyces peucetius subsp. caesius], encoded by dnmM (Q9R5L1); cofactors: NAD+
   enzyme: dTDP-glucose 4,6-dehydratase [Streptomyces ravidus], encoded by ravE (D1H0J1); cofactors: NAD+
   enzyme: dTDP-glucose 4,6-dehydratase [Streptomyces antibioticus], encoded by oleE (Q9RR28)
   enzyme: dTDP-glucose-4,6-dehydratase [Haloferax volcanii], encoded by agl12 (HVO_2059)
   enzyme: dTDP-glucose 4,6-dehydratase [Saccharopolyspora erythraea], encoded by gdh (Q54116); cofactors: NAD+; inhibited by dTTP (competitive), dTDP (competitive)
   enzyme: dTDP-glucose 4,6-dehydratase [Escherichia coli], encoded by rffG (b3788); cofactors: NAD+; located in cytosol
   enzyme: dTDP-glucose 4,6-dehydratase [Saccharopolyspora spinosa], encoded by gdh (Q93EK0); activated by NAD+
   enzyme: dTDP-glucose 4,6-dehydratase [Micromonospora megalomicea], encoded by megM
3. dTDP-4-dehydro-6-deoxy-α-D-glucopyranose => dTDP-2,6-dideoxy-D-glycero-hex-2-enos-4-ulose + H2O + H+ (RXN-12404)
   enzyme: dTDP-4-dehydro-6-deoxy-D-glucose 2,3-dehydratase [Streptomyces argillaceus], encoded by mtmV (Q194Q2)
   enzyme: dTDP-4-dehydro-6-deoxy-D-glucose 2,3-dehydratase [Saccharopolyspora spinosa], encoded by spnO (A8926_6443)
   enzyme: dTDP-4-dehydro-6-deoxy-D-glucose 2,3-dehydratase [Saccharopolyspora erythraea], encoded by eryBVI (A4F7N4)
   enzyme: dTDP-4-dehydro-6-deoxy-D-glucose 2,3-dehydratase [Amycolatopsis orientalis], encoded by evaA (O52793)
   enzyme: dTDP-4-dehydro-6-deoxy-D-glucose 2,3-dehydratase [Streptomyces antibioticus], encoded by oleV (Q9RR31)
   enzyme: dTDP-4-dehydro-6-deoxy-D-glucose 2,3-dehydratase [Micromonospora megalomicea], encoded by megBVI (Q9F841)
   enzyme: dTDP-4-dehydro-6-deoxy-D-glucose 2,3-dehydratase [Streptomyces venezuelae], encoded by jadO (Q9AL96)
4. dTDP-2,6-dideoxy-D-glycero-hex-2-enos-4-ulose + H+ => dTDP-3,4-didehydro-2,6-dideoxy-α-D-glucose (RXN-12943; spontaneous)
5. dTDP-3,4-didehydro-2,6-dideoxy-α-D-glucose + NADPH + H+ => dTDP-4-dehydro-2,6-dideoxy-α-D-threo-hexopyranose + NADP+ (EC 1.1.1.384; RXN-16262)
   enzyme: dTDP-3,4-didehydro-2,6-dideoxy-α-D-glucose reductase [Streptomyces venezuelae], encoded by jadP (Q939Q8)
   enzyme: dTDP-3,4-diketo-2,6-dideoxy-D-glucose 3-ketoreductase [Saccharopolyspora spinosa], encoded by spnN (Q9ALN5)
   enzyme: dTDP-2,6-dideoxy-D-glycero-hex-2-enos-4-ulose 3-ketoreductase [Streptomyces antibioticus], encoded by oleW (Q9RR32)
6. dTDP-4-dehydro-2,6-dideoxy-α-D-threo-hexopyranose + 2 reduced ferredoxin [iron-sulfur] cluster + 2 H+ => dTDP-4-dehydro-2,3,6-trideoxy-α-D-hexopyranose + H2O + 2 oxidized ferredoxin [iron-sulfur] cluster (EC 4.2.1.164; RXN-12406)
   enzyme: dTDP-4-dehydro-2,6-dideoxy-D-glucose 3-dehydratase [Saccharopolyspora spinosa], encoded by spnQ (Q9ALN8); cofactors: a [2Fe-2S] iron-sulfur cluster, pyridoxamine 5'-phosphate
7. dTDP-4-dehydro-2,3,6-trideoxy-α-D-hexopyranose + L-glutamate <=> dTDP-4-amino-2,3,4,6-tetradeoxy-α-D-erythro-hexopyranose + 2-oxoglutarate (EC 2.6.1.110; RXN-12407)
   enzyme: dTDP-4-dehydro-2,3,6-trideoxy-D-glucose 4-aminotransferase [Saccharopolyspora spinosa], encoded by spnR (Q9ALN9); cofactors: pyridoxal 5'-phosphate
8. S-adenosyl-L-methionine + dTDP-4-amino-2,3,4,6-tetradeoxy-α-D-erythro-hexopyranose => S-adenosyl-L-homocysteine + dTDP-N-monodesmethyl-α-D-forosamine + H+ (RXN-12409)
   enzyme: dTDP-4-amino-2,3,4,6-tetradeoxy-D-glucose N,N-dimethyltransferase [Saccharopolyspora spinosa], encoded by spnS (Q9ALP0)
9. S-adenosyl-L-methionine + dTDP-N-monodesmethyl-α-D-forosamine => S-adenosyl-L-homocysteine + dTDP-α-D-forosamine + H+ (RXN-12408)
   enzyme: dTDP-4-amino-2,3,4,6-tetradeoxy-D-glucose N,N-dimethyltransferase [Saccharopolyspora spinosa], encoded by spnS (Q9ALP0)

Genes (44): rffH, gtt, agl11, oleS, rfbA, rmlA, gerD, desIII, novV, mtmD, ravd, tylA1, dnmL, ST0452, megL, jadQ, gerE, rmlB, desIV, novT, tylA2, rfbB, jadT, mtmE, dnmM, ravE, oleE, agl12, gdh, rffG, megM, mtmV, spnO, eryBVI, evaA, oleV, megBVI, jadO, jadP, spnN, oleW, spnQ, spnR, spnS
